Regulated entity: BMPR1A
Type: protein
Organism: Homo sapiens
Identifier: P36894
Protein name: Bone morphogenetic protein receptor type-1A

Curated causal relations that act on it:
- BMP10 (Bone morphogenetic protein 10) up-regulates BMPR1A by binding.
  Evidence (PMID 16049014; Homo sapiens, neuron, heart): We showed that three orphan ligands known to be important for joint and cartilage formation (gdf6) (10), interneuron, sensory neurons, and seminal vesicle formation (gdf7) (11_13), and heart development (bmp10) (14) used the type i receptors alk3 or alk6 and the type ii receptors bmprii or actriia to activate the smad1/5/8 proteins.
- BMP2 (Bone morphogenetic protein 2) up-regulates the activity of BMPR1A by binding.
  Evidence (PMID 18937504; in vitro): Here we report the high-resolution NMR structure of BMPR-IA ECD in solution, revealing that a large part of the ligand-binding epitope is unfolded and flexible before formation of the complex. The binding beta4beta5 loop of BMPR-IA passes through a structural rearrangement upon BMP-2 binding.
- BMP2 (Bone morphogenetic protein 2) up-regulates BMPR1A by binding.
  Evidence (PMID 26330344): BMP interacts with specific receptors on the cell surface, BMP receptor types 1 and 2 (BMPr1 and BMPr2).
- BMP4 (Bone morphogenetic protein 4) up-regulates BMPR1A by binding.
  Evidence (PMID 26330344): BMP interacts with specific receptors on the cell surface, BMP receptor types 1 and 2 (BMPr1 and BMPr2).
- BMPR2 (Bone morphogenetic protein receptor type-2) up-regulates BMPR1A by binding.
  Evidence (PMID 7791754; Chlorocebus aethiops): Bmpr-ii is a transmembrane serine/threonine kinase that binds bmp-2 and bmp-7 in association with multiple type i receptors, including bmpr-ia/brk1, bmpr-ib, and actr-i, which is also an activin type i receptor.
- BMPR2 (Bone morphogenetic protein receptor type-2) up-regulates the activity of BMPR1A by binding.
  Evidence (PMID 10712517; Mus musculus): Using several complementary approaches, we investigated the formation of homomeric and heteromeric complexes between the two known BMP type I receptors (BR-Ia and BR-Ib) and the BMP type II receptor (BR-II). Coimmunoprecipitation studies detected the formation of heteromeric and homomeric complexes among all the BMP receptor types even in the absence of ligand.
- CTDNEP1 (CTD nuclear envelope phosphatase 1) up-regulates BMPR1A by binding.
  Evidence (PMID 17141153; Homo sapiens): We show that dullard promotes the ubiquitin-mediated proteosomal degradation of bmp receptors (bmprs). Dullard preferentially complexes with the bmp type ii receptor (bmprii) and partially colocalizes with the caveolin-1-positive compartment, suggesting that dullard promotes bmpr degradation via the lipid raft-caveolar pathway
- GDF6 (Growth/differentiation factor 6) up-regulates BMPR1A by binding.
  Evidence (PMID 16049014; Homo sapiens): We found that transfection of small hairpin rna for bmprii and actriia in mc3t3 cells suppressed the signaling of gdf6, gdf7, and bmp10.
- BMPR2 (Bone morphogenetic protein receptor type-2) up-regulates BMPR1A by phosphorylation; acting in BMPR1A/1B/2; target in BMPR1A/1B/2.
  Evidence (PMID 18756288; Homo sapiens): Bmp ligands bind to the bmp receptors bmpr1 and bmpr2, and bmpr2 then phosphorylates and activates bmpr1.
- SMAD6 (SMAD family member 6) down-regulates BMPR1A (indirect).
  Evidence (PMID 10564272; Mus musculus, C2C12 cell): We found that both smad6 and smad7 inhibit the activation of smad1 and smad5 by bmpr-ia/alk-3 and bmpr-ib/alk-6, as well as that by alk-2
- NOG (Noggin) down-regulates the activity of BMPR1A by binding.
  Evidence (PMID 12478285; Gallus gallus, bone): Noggin binds the domain that is re-quired for bmp-7 to interact with bmp type i and type ii receptors (PMID 22298955).Noggin Inhibits bmp by blocking the molecular interfaces of the binding epitopes for both type i and type ii receptors.
  Evidence (PMID 22298955; Homo sapiens, osteoblast, bone): Noggin binds the domain that is re-quired for bmp-7 to interact with bmp type i and type ii receptorsNoggin Inhibits bmp by blocking the molecular interfaces of the binding epitopes for both type i and type ii receptors (pmid 12478285)
- 4-[6-[4-(1-piperazinyl)phenyl]-3-pyrazolo[1,5-a]pyrimidinyl]quinoline (chemical) down-regulates BMPR1A by chemical inhibition.
  Evidence (Other; Homo sapiens; Selleck)
- AXIN1 (Axin-1) down-regulates BMPR1A by ubiquitination.
  Evidence (PMID 22298955; Homo sapiens): Other proteins, such as the serine/threonine kinase fused (fu), can function in concert with the e3 ligase smurf to regulate ubiquitination and proteolysis of the bmp receptor
- SMURF (protein family: SMURF2, SMURF1) down-regulates BMPR1A by ubiquitination.
  Evidence (PMID 22298955; Homo sapiens; inferred from 70% family members): Smurf1 and smurf2 are e3 ubiquitin ligases known to suppress tgf-beta signaling through degra-dation of smads and receptors for tgf-beta and bmps
- SMURF1 (E3 ubiquitin-protein ligase SMURF1) down-regulates BMPR1A by ubiquitination.
  Evidence (PMID 22298955; Homo sapiens): Smurf1 and smurf2 are e3 ubiquitin ligases known to suppress tgf-beta signaling through degradation of smads and receptors for tgf-beta and bmps.
  Evidence (PMID 17317136; Homo sapiens): Smurf1 and smurf2 are e3 ubiquitin ligases known to suppress tgf-beta signaling through degradation of smads and receptors for tgf-beta and bmps.
- SMURF2 (E3 ubiquitin-protein ligase SMURF2) down-regulates BMPR1A by ubiquitination.
  Evidence (PMID 22298955; Homo sapiens): Smurf1 and smurf2 are e3 ubiquitin ligases known to suppress tgf-beta signaling through degra-dation of smads and receptors for tgf-beta and bmps